MNXR170566: reaction in the MetaNetX namespace

Reaction: holo-[(phenol)carboxyphthiodiolenone synthase] (MNXM1090853) + 19-(4-hydroxyphenyl)nonadecanoyl-5'-AMP (MNXM162735) = 19-(4-hydroxyphenyl)nonadecanoyl-[(phenol)carboxyphthiodiolenone synthase] (MNXM1090855) + AMP (MNXM728294)
Not balanced or not checked.
Compounds:
- holo-[(phenol)carboxyphthiodiolenone synthase] (MNXM1090853; rheaG:14271)
- 19-(4-hydroxyphenyl)nonadecanoyl-5'-AMP (MNXM162735; chebi:91235), C35H53N5O9P, charge -1, SMILES NC1=NC=NC2=C1N=CN2[C@@H]1O[C@H](COP(=O)([O-])OC(=O)CCCCCCCCCCCCCCCCCCC2=CC=C(O)C=C2)[C@@H](O)[C@H]1O
- 19-(4-hydroxyphenyl)nonadecanoyl-[(phenol)carboxyphthiodiolenone synthase] (MNXM1090855; rheaG:14273)
- AMP (MNXM728294; chebi:456215), C10H12N5O7P, charge -2, SMILES NC1=NC=NC2=C1N=CN2[C@@H]1O[C@H](COP(=O)([O-])[O-])[C@@H](O)[C@H]1O

The same reaction in each source database:
- Rhea 55732: 19-(4-hydroxyphenyl)nonadecanoyl-5'-AMP + holo-[(phenol)carboxyphthiodiolenone synthase] = 19-(4-hydroxyphenyl)nonadecanoyl-[(phenol)carboxyphthiodiolenone synthase] + AMP + H(+)
